Pathway figure: Oncogenic signaling network activated by bile acids
Paper: Role of bile acids in colon carcinogenesis. Thi Thinh Nguyen, et al. World J Clin Cases. 2018 Nov 6;6(13):577-588. PMC6232560, F3
Text mining of the figure suggests these Homo sapiens genes: EGFR, MMP11, MMP1, STAT3
Text mining of the figure suggests these Mus musculus genes: Egfr, ras, Mmp11, Stat3

Caption: Oncogenic signaling network activated by bile acids. The epidermal growth factor receptor (EGFR) pathway is central signaling for bile acid (BA) action associated with colorectal cancer (CRC) progression. Over-activation of this pathway in tumor cells is associated with tumor cell proliferation, survival, angiogenesis, invasion, and metastasis. PI3K and Ras/Raf/MAPK are two dominant downstream signaling cascades of EGFR activation. Muscarinic cholinergic receptor 3 (MR3) is another actor that mainly contribute to CRC initiation and progression mediated by BAs. This action of CR3 requires cross-talk with EGFR transactivation. MR3 activation stimulates MMP1 expression, which promotes CRC invasion and mediates for BA-induced CSCs in the colonic epithelial population via Wnt pathway. NF-κB is also one of major signaling activated by BAs. This signaling is activated by oxidative stress and as downstream of PI3K signaling. It protects cells against apoptosis and enhances cell proliferation. Cox-2/PGE2 is one of the signaling events of BAs action, BAs increase the synthesis of PGE2 via Cox-2 enzyme induction. This signaling increases the expression of Bcl-2, that then suppresses p53-induced apoptosis thereby promoting tumorigenesis. Additionally, PGE2 signaling is known to stimulate cAMP production, which can stimulate tumor growth by suppressing apoptosis. ROS: Reactive oxygen species; RNS: Reactive nitrogen species, NF-κB: Nuclear factor kappa-light-chain-enhancer of activated B cells; PI3K: Phosphatidylinositol-4,5-bisphosphate 3-kinase; EGFR: Epidermal growth factor receptor; MAPK: Mitogen activated protein kinase; AP-1: Activator protein 1; STAT3: Signal transducer and activator of transcription 3; Cox-2: Cyclooxygenase 2; PGE2: Prostaglandin E2; MR3: Muscarinic cholinergic receptor 3.
